Pathway: molybdopterin biosynthesis
Organism: Staphylococcus aureus (strain Mu50 / ATCC 700699)

Class: Cofactor biosynthesis

Member: GTP 3',8-cyclase, gene moaA (SAV2268), UniProt Q931G4, EC 4.1.99.22
  GTP + AH2 + S-adenosyl-L-methionine = (8S)-3',8-cyclo-7,8-dihydroguanosine 5'-triphosphate + 5'-deoxyadenosine + L-methionine + A + H(+) [RHEA:49576]
  Cofactors: [4Fe-4S] cluster
  Function: Catalyzes the cyclization of GTP to (8S)-3',8-cyclo-7,8-dihydroguanosine 5'-triphosphate.
  Evidence for the pathway: by sequence model
Member: Molybdenum cofactor biosynthesis protein B, gene moaB (SAV2275), UniProt P65406
  Function: May be involved in the biosynthesis of molybdopterin.
Member: Cyclic pyranopterin monophosphate synthase, gene moaC (SAV2274), UniProt P65394, EC 4.6.1.17
  (8S)-3',8-cyclo-7,8-dihydroguanosine 5'-triphosphate = cyclic pyranopterin phosphate + diphosphate [RHEA:49580]
  Function: Catalyzes the conversion of (8S)-3',8-cyclo-7,8-dihydroguanosine 5'-triphosphate to cyclic pyranopterin monophosphate (cPMP).
  Evidence for the pathway: by sequence model
Member: Molybdopterin synthase catalytic subunit, gene moaE (SAV2271), UniProt P65400, EC 2.8.1.12
  2 [molybdopterin-synthase sulfur-carrier protein]-C-terminal-Gly-aminoethanethioate + cyclic pyranopterin phosphate + H2O = molybdopterin + 2 [molybdopterin-synthase sulfur-carrier protein]-C-terminal Gly-Gly + 2 H(+) [RHEA:26333]
Member: Molybdopterin molybdenumtransferase, gene moeA (SAV2273), UniProt P65407, EC 2.10.1.1
  adenylyl-molybdopterin + molybdate = Mo-molybdopterin + AMP + H(+) [RHEA:35047]
  Cofactors: Mg(2+)
  Function: Catalyzes the insertion of molybdate into adenylated molybdopterin with the concomitant release of AMP.
